Organism: Pseudomonas aeruginosa PAO1
General function: Involved in transferase activity, transferring acyl groups, acyl groups converted into alkyl on transfer
Specific function: Catalyzes the synthesis of 2-methylcitrate from propionyl-CoA and oxaloacetate. Also catalyzes the condensation of oxaloacetate with acetyl-CoA but with a lower specificity

Metabolites
(2R,3S)-2-Hydroxybutane-1,2,3-tricarboxylate; Coenzyme A; Hydrogen ion; Methylcitric acid; Oxalacetic acid; Propionyl-CoA; Water

Gene Ontology
Component: cell part; cytoplasm; intracellular part
Function: catalytic activity; transferase activity; transferase activity, transferring acyl groups; transferase activity, transferring acyl groups, acyl groups converted into alkyl on transfer
Process: acetyl-CoA catabolic process; acetyl-CoA metabolic process; carbohydrate metabolic process; cellular carbohydrate metabolic process; cellular metabolic process; coenzyme metabolic process; cofactor metabolic process; metabolic process; primary metabolic process; tricarboxylic acid cycle

Protein: 2-methylcitrate synthase (prpC, PA0795); also called Citrate synthase 2, Methylcitrate synthase